Organism: Homo sapiens

Regulation collected from pathway and interaction resources:
- DCAF4 (DDB1- and CUL4-associated factor 4) inhibits [this gene product] [HINT, SIGNOR; PMID 30945288, 32140073]
- CRBN+CUL4A+DDB1+RBX1 complex inhibits [this gene product] [SIGNOR; PMID 30945288]
- MYC (Myc proto-oncogene protein) activates [this gene product] [SPIKE; PMID 17093053]
- AR (Androgen receptor) regulates transcription of [this gene product] [HTRIdb; PMID 20610535]
- E2F4 (Transcription factor E2F4) regulates transcription of [this gene product] [HTRIdb; PMID 17531812]
- FOXP3 (Forkhead box protein P3) regulates transcription of [this gene product] [HTRIdb; PMID 20554955]
- JUND (Transcription factor JunD) regulates transcription of [this gene product] [ORegAnno; PMID 22951020]
- SMARCA1 (SWI/SNF-related matrix-associated actin-dependent regulator of chromatin subfamily A member 1) represses transcription of [this gene product] [ExTRI, NTNU.Curated, SIGNOR; PMID 15485929]
- Binding partners, no direction known: RACK1 [HPRD, SPIKE; PMID 12809483]

Intercellular roles and location: intracellular, transmembrane

Target: ST7
Identifier: Q9NRC1
Protein name: Suppressor of tumorigenicity 7 protein